# 2-Oxo-8-methylthiooctanoic acid
KEGG compound C17224
Also called: 8-Methylthio-2-octanoic acid

Properties
Formula: C9H16O3S
Exact mass: 204.0820
Mol weight: 204.29

Reactions
3-(5'-Methylthio)pentylmalic acid + NAD+ <=> 2-Oxo-8-methylthiooctanoic acid + CO2 + NADH + H+ (R08636, EC 1.1.1.-)
2-Oxo-8-methylthiooctanoic acid + L-Amino acid <=> Tetrahomomethionine + 2-Oxo acid (R08638, EC 2.6.1.-)
2-Oxo-8-methylthiooctanoic acid + Acetyl-CoA + H2O <=> 2-(6'-Methylthio)hexylmalic acid + CoA (R08640, EC 2.3.3.17)

Pathways
2-Oxocarboxylic acid metabolism (map01210)

Classification
Lipids > FA  Fatty acyls > FA01 Fatty Acids and Conjugates > FA0106 Oxo fatty acids

Cross-references
PubChem: 96023632
KNApSAcK: C00007643
NIKKAJI: J2.806.018A
